Wnt signaling in biliary development, proliferation, and fibrosis
Wnt signaling in biliary development, proliferation, and fibrosis. Lipeng Tian, et al. Exp Biol Med (Maywood). 2022 Feb;247(4):360-367. PMC8899336, F1

Overview of Wnt signaling pathway. (a) Illustration of OFF status of canonical Wnt pathway. Without Wnt ligands, β-catenin is phosphorylated by β-catenin destruction complex (dashed box). The phosphorylated β-catenin is further degraded through ubiquitination by proteasome. The target genes of Wnt pathway are inhibited. (b) Illustration of ON status canonical Wnt pathway. The binding of Wnt ligands to Frizzled family receptors disrupts the β-catenin destruction complex. Dephosphorylated β-catenin accumulates in the cytoplasm, which is further translocated into nucleus. The β-catenin interacts with TCF/Lef1 triggering Wnt target genes expression. (c) Illustration of non-canonical Wnt-PCP pathway. After Wnts bind to Frizzled receptors and co-receptors, Vangl interacts with Disheveled (Dsh). Dsh forms complex with Rac1 and mediates JNK-c-Jun pathway to regulate cell polarity. Dsh also activates G protein Rho, which further activates ROCK to regulate actin. (A color version of this figure is available in the online journal.)

Automatic matches of the figure's words to Homo sapiens gene names (unchecked): CTNNB1, APC, LEF1, RHO
